A KEGG ortholog group

[Reactions catalysed]
Retinol + NADP+ <=> Retinal + NADPH + H+ (R08379)

[Pathways]
Retinol metabolism (map00830)
Metabolic pathways (map01100)

[Diseases]
Stargardt disease (H00819)

This ortholog is retinol dehydrogenase 8.
KEGG ortholog K11150
Symbol: RDH8
EC: 1.1.1.-

[Genes in model organisms]
Homo sapiens (human): RDH8
Mus musculus (house mouse): Rdh8
Rattus norvegicus (rat): Rdh8
Danio rerio (zebrafish): rdh8a, rdh8b, zgc:109982, zmp:0000001048

[References]
Rattner A et al. Identification and characterization of all-trans-retinol dehydrogenase from photoreceptor outer segments, the visual cycle enzyme that reduces all-trans-retinal to all-trans-retinol. J Biol Chem 275:11034-43 (2000) doi:10.1074/jbc.275.15.11034
